AAur_3503 - Micrococcineae
Micrococcineae, RegPrecise 3

Biological process: Sugar utilization
Regulator family: LacI
Regulator type: Transcription factor
Regulation mode: repressor
Genomes: Arthrobacter aurescens TC1 (5 genes); Arthrobacter sp. FB24 (6 genes)
Most common sites: CTTTGGAATCGATTCCACGG, ATTTGGAATCGATTCCACGA, CTTTGGAATCGATTCCACAG, TTTTGGAATCGATTCCAAAA

Regulated gene orthologs, most conserved first:
- AAur_3501 (Putative sugar ABC transporter, solute-binding domain protein): 2 of 2 genomes (AAur_3501, Arth_3687)
- Aaur_3500 (Putative sugar ABC transporter, permease protein): 2 of 2 genomes (AAur_3500, Arth_3686)
- Aaur_3499 (Putative sugar ABC transporter, permease component): 2 of 2 genomes (AAur_3499, Arth_3685)
- AAur_3498 (putative sugar oxidoreductase): 2 of 2 genomes (AAur_3498, Arth_3684)
- thuA (Trehalose utilization protein): 2 of 2 genomes (AAur_3497, Arth_3683)
